nicotinate N-methyltransferase
Rhea reaction RHEA:20241

Enzyme classification: EC 2.1.1.7, nicotinate N-methyltransferase
Equation: nicotinate + S-adenosyl-L-methionine = N-methylnicotinate + S-adenosyl-L-homocysteine
Left side:
- nicotinate: CHEBI:32544; formula C6H4NO2, charge -1; SMILES O=C([O-])c1cccnc1
- S-adenosyl-L-methionine [S-adenosyl-L-methionine zwitterion]: CHEBI:59789; formula C15H23N6O5S, charge 1; SMILES C[S+](CC[C@H]([NH3+])C(=O)[O-])C[C@H]1O[C@@H](n2cnc3c(N)ncnc32)[C@H](O)[C@@H]1O
Right side:
- N-methylnicotinate: CHEBI:18123; formula C7H7NO2, charge 0; SMILES C[n+]1cccc(C(=O)[O-])c1
- S-adenosyl-L-homocysteine [S-adenosyl-L-homocysteine zwitterion]: CHEBI:57856; formula C14H20N6O5S, charge 0; SMILES Nc1ncnc2c1ncn2[C@@H]1O[C@H](CSCC[C@H]([NH3+])C(=O)[O-])[C@@H](O)[C@H]1O
Reaction SMILES (left to right): O=C([O-])C1=CC=CN=C1.C[S+](CC[C@H]([NH3+])C(=O)[O-])C[C@H]1O[C@@H](N2C=NC3=C2N=CN=C3N)[C@H](O)[C@@H]1O>>C[N+]1=CC=CC(C(=O)[O-])=C1.NC1=NC=NC2=C1N=CN2[C@@H]1O[C@H](CSCC[C@H]([NH3+])C(=O)[O-])[C@@H](O)[C@H]1O
Status: approved, chemically balanced.
Gene Ontology function: GO:0008938 nicotinate N-methyltransferase activity
Cross-references: MetaCyc NICOTINATE-N-METHYLTRANSFERASE-RXN; KEGG R01721

Enzymes curated in Swiss-Prot (3 proteins, 3 organisms):
- Arabidopsis thaliana (Mouse-ear cress): NANMT1, Nicotinate N-methyltransferase 1 (Q9SCP7; physiological direction left-to-right; experimental; PMID:28533213)
- Glycine max (Soybean) (Glycine hispida): NANMT1, Nicotinate N-methyltransferase 1 (I1M2U5; physiological direction left-to-right; experimental; PMID:28533213)
- Oryza sativa subsp. japonica (Rice): NANMT1, Nicotinate N-methyltransferase 1 (Q6K9X3; physiological direction left-to-right; experimental; PMID:28533213)

Literature: PMID:13790768
